A compound

Properties:
  Formula: C31H44N6O16P
  Exact mass: 787.2551
  Mol weight: 787.68

Reactions:
  this compound + H2O <=> 5-Formyl-5,6,7,8-tetrahydromethanopterin + H+ (R03464, EC 3.5.4.27)
  this compound + Hydrogen <=> 5,10-Methylenetetrahydromethanopterin + H+ (R04455, EC 1.12.98.2)
  5,10-Methylenetetrahydromethanopterin + Coenzyme F420 + H+ <=> this compound + Reduced coenzyme F420 (R04456, EC 1.5.98.1)
  5,10-Methylenetetrahydromethanopterin + NADP+ <=> this compound + NADPH (R08059, EC 1.5.1.-)

Pathways:
  Methane metabolism (map00680)
  Metabolic pathways (map01100)
  Microbial metabolism in diverse environments (map01120)
  Carbon metabolism (map01200)

Modules:
  Methanogenesis, CO2 => methane (M00567)

The compound described above: 5,10-Methenyltetrahydromethanopterin
KEGG compound C04330
Also called: 5,10-Methenyl-5,6,7,8-tetrahydromethanopterin; N5,N10-Methenyltetrahydromethanopterin

Cross-references:
  PubChem: 6982
  PDB-CCD: E4M[PDBj]
  NIKKAJI: J2.750.003J
